Pathway figure: Defective counterregulation and hypoglycemia unawareness in diabetes: Mechanisms and emerging treatments
Paper: Defective counterregulation and hypoglycemia unawareness in diabetes: Mechanisms and emerging treatments. Candace M. Reno, et al. Endocrinol Metab Clin North Am. ;42(1):15-38. PMC3568263, F2
Text mining of the figure suggests these Homo sapiens genes: CRH, ARC, NTS

Caption: During hypoglycemia, the initiation and coordinatation of the counterregulatory response is mediated by a network of glucose sensing neurons in the hypothalamus, including the ventromedial nucleus (VMN), arcuate nucleus (ARC) and lateral hypothalamus (LH). Glucose sensing also occurs in the nucleus tractus solitarius (NTS) and dorsal motor nucleus of the vagus (DVN) in the hindbrain. The NTS also receives afferent information from peripheral glucose sensors, including the portal vein. Hypothalamic and hindbrain neural networks project to the paraventricular nucleus of the hypothalamus (PVN) in order to elicit autonomic and neuroendocrine counterregulatory responses. Although not directly glucose sensing, parvicellular neurons in the PVN initiate sympathetic autonomic responses via pre-ganglionic spinal efferents. Parasympathetic (vagal) innervation is relayed from the PVN to the dorsal vagal nucleus (DVN) which then relays to peripheral organs. In addition, the hypothalamic-pituitary-adrenal axis is also initiated from a distinct set of medial parvicellar neurons within the PVN that secretes corticotropin releasing hormone (CRH). CRH acts on the anterior pituitary (Pit) to stimulate the secretion of adrenocorticotropic hormone (ACTH) which circulates to the adrenal cortex to increase cortisol secretion. Interneurons involved in the neural glucose sensing and autonomic response network shown in black. Afferent glucose sensing pathways are shown in green. Efferent autonomic responses to hypoglycemia shown in brown. Post-ganglionic vagal parasympathetic efferent pathway shown in red. Hypothalamic-Pituitary-Adrenal axis shown in blue.
